Abcc1, Cysltr1 mouse PMID:18506003
Organism: Mus musculus
Type: Gene Ontology causal activity model

Activities:
1. activity of Abcc1 [mutant phenotype: PMID 18506003]
   is causally upstream of or within step 2 (reactive oxygen species biosynthetic process) [mutant phenotype: PMID 18506003]
2. reactive oxygen species biosynthetic process
   occurs in: vascular associated smooth muscle cell [PMID 18506003]
   part of: response to angiotensin [PMID 18506003]
3. activity of Cysltr1 [mutant phenotype: PMID 18506003]
   is causally upstream of or within step 4 (reactive oxygen species biosynthetic process) [mutant phenotype: PMID 18506003]
4. reactive oxygen species biosynthetic process
   occurs in: vascular associated smooth muscle cell [PMID 18506003]
   part of: response to angiotensin [PMID 18506003]
5. activity of Abcc1 [mutant phenotype: PMID 18506003]
   is causally upstream of or within step 6 (leukotriene transport) [mutant phenotype: PMID 18506003]
6. leukotriene transport
   occurs in: vascular associated smooth muscle cell [PMID 18506003]
   the LTC4 release in the cell culture supernatant of MRP1 / VSMCs is significantly decreased compared with wild-type cells
7. activity of Abcc1 [mutant phenotype: PMID 18506003]
   is causally upstream of or within step 8 (endothelium development) [mutant phenotype: PMID 18506003]
8. endothelium development
   occurs in: aorta [PMID 18506003]
9. activity of Cysltr1 [mutant phenotype: PMID 18506003]
   is causally upstream of or within step 10 (endothelium development) [mutant phenotype: PMID 18506003]
10. endothelium development
   occurs in: aorta [PMID 18506003]

Gene products: Abcc1, Cysltr1